D-glucosaminate degradation

Source: MetaCyc pathway diagram

Identifier: PWY-7310

Processes:
1. 2-amino-2-deoxy-D-gluconate [outer membrane-bounded periplasmic space] + an [HPr protein]-Nπ-phospho-L-histidine => an [HPr]-L-histidine + 2-amino-2-deoxy-D-gluconate 6-phosphate
   catalysed by: D-glucosaminate PTS permease (DgaD, DgaA, DgaB, DgaC) (needs or is activated by 2-amino-2-deoxy-D-gluconate)
2. 2-amino-2-deoxy-D-gluconate 6-phosphate => KDGP + ammonium
   catalysed by: DgaE
3. KDGP => D-glyceraldehyde 3-phosphate + pyruvate
   catalysed by: 4-hydroxy-2-oxoglutarate aldolase / 2-dehydro-3-deoxy-phosphogluconate aldolase; DgaF; KdgA; Eda; Eda (inhibited by D-gluconate 6-phosphate, D-glyceraldehyde 3-phosphate)
